Pathway: L-isoleucine biosynthesis
Organism: Bordetella petrii (strain ATCC BAA-461 / DSM 12804 / CCUG 43448 / CIP 107267 / Se-1111R)

Class: Amino-acid biosynthesis

Sub-pathway: L-isoleucine from 2-oxobutanoate
Step 2 of 4: Ketol-acid reductoisomerase (NADP(+)), gene ilvC (Bpet1606), UniProt A9IGJ3, EC 1.1.1.86
  (2R)-2,3-dihydroxy-3-methylbutanoate + NADP(+) = (2S)-2-acetolactate + NADPH + H(+) [RHEA:22068]
  (2R,3R)-2,3-dihydroxy-3-methylpentanoate + NADP(+) = (S)-2-ethyl-2-hydroxy-3-oxobutanoate + NADPH + H(+) [RHEA:13493]
  Cofactors: Mg(2+)
  Evidence for the pathway: by sequence model
